MNXR140945: RXN0-6941.c

Reaction: 2 Fe(2+) + NADP(+) + 2 N-(2,3-dihydroxybenzoyl)-L-serine trimer = 11 H(+) + 2 Fe(III)-[N-(2,3-dihydroxybenzoyl)-L-serine]3 + NADPH
Mass and charge balanced.
Compounds:
- Fe(2+) (MNXM1370983; chebi:29033), Fe, charge 2, SMILES [Fe+2]
- NADP(+) (MNXM5; chebi:58349), C21H25N7O17P3, charge -3, SMILES NC(=O)C1=CC=C[N+]([C@@H]2O[C@H](COP(=O)([O-])OP(=O)([O-])OC[C@H]3O[C@@H](N4C=NC5=C4N=CN=C5N)[C@H](OP(=O)([O-])[O-])[C@@H]3O)[C@@H](O)[C@H]2O)=C1
- N-(2,3-dihydroxybenzoyl)-L-serine trimer (MNXM9396; chebi:143020), C30H28N3O16, charge -1, SMILES O=C(N[C@@H](COC(=O)[C@H](COC(=O)[C@H](CO)NC(=O)C1=C(O)C(O)=CC=C1)NC(=O)C1=C(O)C(O)=CC=C1)C(=O)[O-])C1=C(O)C(O)=CC=C1
- H(+) (MNXM1; mnx:PROTON), H, charge 1, SMILES [H+]
- Fe(III)-[N-(2,3-dihydroxybenzoyl)-L-serine]3 (MNXM727046; chebi:143011), C30H22FeN3O16, charge -4, SMILES O=C1N[C@H](C(=O)[O-])COC(=O)[C@@H]2COC(=O)[C@H](CO)NC(=O)C3=C4O[Fe-3]56(OC7=CC=CC1=C7O5)(OC4=CC=C3)OC1=CC=CC(=C1O6)C(=O)N2
- NADPH (MNXM738702; chebi:57783), C21H26N7O17P3, charge -4, SMILES NC(=O)C1=CN([C@@H]2O[C@H](COP(=O)([O-])OP(=O)([O-])OC[C@H]3O[C@@H](N4C=NC5=C4N=CN=C5N)[C@H](OP(=O)([O-])[O-])[C@@H]3O)[C@@H](O)[C@H]2O)C=CC1
EC numbers: 1.16.1.9 (ferric-chelate reductase (NADPH))

The same reaction in each source database:
- MetaCyc RXN0-6941: 2 Fe2+ + 2 N-(2,3-dihydroxybenzoyl)-L-serine trimer + NADP+ <= 2 iron(III)-[N-(2,3-dihydroxybenzoyl)-L-serine trimer] complex + NADPH + 11 H+
- ModelSEED rxn26461 (RXN0-6941.c): NADP + 2 Fe+2 + 2 (2,3-dihydroxybenzoylserine)3 = NADPH + 11 H+ + 2 ferric 2,3-dihydroxybenzoylserine
